neamine transaminase
EC 2.6.1.93
Class: Transferases > Transferring nitrogenous groups > Transaminases
Systematic name: neamine:2-oxoglutarate aminotransferase
Also called: glutamate---6'-dehydroparomamine aminotransferase; btrB (gene name); neoN (gene name); kacL (gene name)

[Reaction]
  neamine + 2-oxoglutarate = 6'-dehydroparomamine + L-glutamate

[Reactions in KEGG]
  Neamine + 2-Oxoglutarate <=> 6'-Dehydro-6'-oxoparomamine + L-Glutamate (R08897)

[Substrates]
  neamine; 2-oxoglutarate

[Products]
  6'-dehydroparomamine; L-glutamate

[Pathways]
  Neomycin, kanamycin and gentamicin biosynthesis (map00524)
  Biosynthesis of secondary metabolites (map01110)

[Comment]
  The reaction occurs in vivo in the opposite direction. Involved in the biosynthetic pathways of several clinically important aminocyclitol antibiotics, including kanamycin B, butirosin, neomycin and ribostamycin. Works in combination with EC 1.1.3.43, paromamine 6-oxidase, to replace the 6'-hydroxy group of paromamine with an amino group. The enzyme from the bacterium Streptomyces kanamyceticus can also catalyse EC 2.6.1.94, 2'-deamino-2'-hydroxyneamine transaminase, which leads to production of kanamycin A [3]. The enzyme from the bacterium Streptomyces fradiae can also catalyse EC 2.6.1.95, leading to production of neomycin C [2].

[Orthologs]
  neamine transaminase / neomycin C transaminase (neoN, K20567)
  neamine transaminase / 2'-deamino-2'-hydroxyneamine transaminase (kacL, K20568)
  neamine transaminase (btrB, K13553)

[History]
  EC 2.6.1.93 created 2012

[References]
  Huang F et al. Elaboration of neosamine rings in the biosynthesis of neomycin and butirosin. Chembiochem 8:283-8 (2007) PMID:17206729
  Clausnitzer D et al. The oxidoreductases LivQ and NeoQ are responsible for the different 6'-modifications in the aminoglycosides lividomycin and neomycin. J Appl Microbiol 111:642-51 (2011) PMID:21689223
  Park JW et al. Discovery of parallel pathways of kanamycin biosynthesis allows antibiotic manipulation. Nat Chem Biol 7:843-52 (2011) PMID:21983602
